CST7 (cystatin F (leukocystatin))
Signalling relations curated in SPIKE. Organism: Homo sapiens.

Interacts with: CDK4 (IP) [PMID 17353931]; EIF2AK2 (IP) [PMID 17353931]; NEURL4 (IP) [PMID 17353931]; DNPEP (IP) [PMID 17353931]; CST7 (IP) [PMID 17353931]; CST7 (IP) [PMID 17353931]; CYP4F8 (IP) [PMID 17353931]; CTSL (IP) [PMID 16189514]; CTSB (IP) [PMID 16189514]; SH2D4A (Y2H) [PMID 16189514]; CTSC (IP) [PMID 18256700]